# Melrilimab (USAN)
KEGG drug D11796

Properties:
  Formula: C6522H10080N1712O2106S48
  Exact mass: 147616.0886
  Mol weight: 147707.23
  Type: Peptide Monoclonal antibody
  Sequence: (Heavy chain) EVQLLESGGG LVQPGGSLRL SCAASGFTFS IYDMIWVRQA PGKGLEWVSS IRGEGGGTYY ADSVKGRFTI SRDNSKNTLY LQMNSLRAED TAVYYCARDP WSTEGSFFVL DYWGQGTLVT VSSASTKGPS VFPLAPCSRS TSESTAALGC LVKDYFPEPV TVSWNSGALT SGVHTFPAVL QSSGLYSLSS VVTVTSSNFG TQTYTCNVDH KPSNTKVDKT VERKCCVECP PCPAPPAAAS SVFLFPPKPK DTLMISRTPE VTCVVVDVSA EDPEVQFNWY VDGVEVHNAK TKPREEQFNS TFRVVSVLTV LHQDWLNGKE YKCKVSNKGL PSSIEKTISK TKGQPREPQV YTLPPSREEM TKNQVSLTCL VKGFYPSDIA VEWESNGQPE NNYKTTPPML DSDGSFFLYS KLTVDKSRWQ QGNVFSCSVM HEALHNHYTQ KSLSLSPGK (Light chain) EIVLTQSPAT LSLSPGERAT LSCRASQSVD DDLAWYQQKP GQAPRLLIYD ASNRATGIPA RFSGSGSGTD FTLTISSLEP EDFAVYYCQQ YITAPLTFGQ GTKVEIKRTV AAPSVFIFPP SDEQLKSGTA SVVCLLNNFY PREAKVQWKV DNALQSGNSQ ESVTEQDSKD STYSLSSTLT LSKADYEKHK VYACEVTHQG LSSPVTKSFN RGEC (Disulfide bridge: H22-H96, H137-H'226, H150-H206, H225-L214, H226-H'137, H229-H'229, H232-H'232, H263-H323, H369-H427, H'22-H'96, H'150-H'206, H'225-L'214, H'369-H'427, L23-L88, L134-L194, L'23-L'88, L'134-L'194)

Efficacy:
  Antiasthmatic, Anti-interleukin 1 receptor-like 1 protein antibody

Targets:
  IL1RL1

Pathways of the targets:
  Cytokine-cytokine receptor interaction (hsa04060)

Classification:
  Target-based classification of drugs > Signaling molecules and receptors > Cytokine receptors > Interleukin receptors > IL1RL1

Cross-references:
  CAS: 2222865-46-3
  PubChem: 405226662
